SKP2: innate immunity interactions
Curated in InnateDB. Organism: Homo sapiens.

- CUL1 physically associates with SKP2 (physical association). anti tag coimmunoprecipitation, epithelial cell, embryonic kidney cell line, PMID 21145461
- NEDD8 physically associates with SKP2 (physical association). anti tag coimmunoprecipitation, epithelial cell, embryonic kidney cell line, PMID 21145461